Compound: Celosianin II
KEGG compound C08542

[Properties]
- Formula: C40H42N2O22
- Exact mass: 902.2229
- Mol weight: 902.76

[Reactions]
- Amaranthin + 1-O-Feruloyl-beta-D-glucose <=> Celosianin II + D-Glucose (R08819, EC 2.3.1.-)

[Pathways]
- Betalain biosynthesis (map00965)
- Metabolic pathways (map01100)
- Biosynthesis of secondary metabolites (map01110)

[Classification]
- Phytochemical compounds > Amino acid related compounds > Betalains > Betacyanins

[Cross-references]
- CAS: 114847-18-6
- PubChem: 10735
- KNApSAcK: C00001586
- NIKKAJI: J1.529.028E
